Transient receptor potential cation channel subfamily V member 5 (gene TRPV5, UniProt Q9NQA5, HMDBP08085, locus 7q35); also called CaT2, Calcium transport protein 2, ECaC, ECaC1, Epithelial calcium channel 1, OTRPC3, Osm-9-like TRP channel 3, TrpV5

Organism: Homo sapiens
Location: Multi-pass membrane protein; Apical cell membrane
General function: Involved in ion channel activity
Specific function: Constitutively active calcium selective cation channel thought to be involved in Ca(2+) reabsorption in kidney and intestine. The channel is activated by low internal calcium level and the current exhibits an inward rectification. A Ca(2+)- dependent feedback regulation includes fast channel inactivation and slow current decay. Heteromeric assembly with TRPV6 seems to modify channel properties. TRPV5-TRPV6 heteromultimeric concatemers exhibit voltage-dependent gating
Domains: Ank (PF00023)

Associated metabolites:
Calcium

Gene Ontology:
Component: cell part; membrane part; intrinsic to membrane; integral to membrane
Function: transporter activity; transmembrane transporter activity; substrate-specific transmembrane transporter activity; ion transmembrane transporter activity; ion channel activity
Process: establishment of localization; transport; ion transport

References:
PMID 12690205, PMID 11549322, PMID 10945469